Text mining of the figure suggests these Homo sapiens genes: BAD, STAT1, IFNG

Caption: The cellular mechanisms by which flavonoids and their metabolites protect against neuroinflammation and neuronal injury induced by 5-S-Cys-DA, DHBT-1 and related ROS. Flavonoids inhibit the p38 pathway glia cells leading to a reduction in iNOS expression and NO• release. In neurons, they scavenge neurotoxic species and induce pro-survival signalling pathways, such as ERK1/2 and PI3-kinase/Akt, leading to an inhibition of neuronal apoptosis
Paper: Flavonoids and brain health: multiple effects underpinned by common mechanisms. Jeremy P. E. Spencer. Genes Nutr. 2009 Dec;4(4):243-250. PMC2775888, F2
Pathway figure: Cellular mechanisms by which flavonoids and their metabolites protect against neuroinflammation and neuronal injury induced by 5-S-Cys-DA, DHBT-1 and related ROS
